Organism: Cyanothece sp. (strain PCC 7425 / ATCC 29141)

Sub-pathway: (S)-tetrahydrodipicolinate from L-aspartate
Step 3 of 4: 4-hydroxy-tetrahydrodipicolinate synthase, gene dapA (Cyan7425_4361), UniProt B8HYL7, EC 4.3.3.7
  L-aspartate 4-semialdehyde + pyruvate = (2S,4S)-4-hydroxy-2,3,4,5-tetrahydrodipicolinate + H2O + H(+) [RHEA:34171]
  Location: Cytoplasm
  Evidence for the pathway: by sequence model
Step 4 of 4: 4-hydroxy-tetrahydrodipicolinate reductase, gene dapB (Cyan7425_3555), UniProt B8HRK9, EC 1.17.1.8
  (S)-2,3,4,5-tetrahydrodipicolinate + NAD(+) + H2O = (2S,4S)-4-hydroxy-2,3,4,5-tetrahydrodipicolinate + NADH + H(+) [RHEA:35323]
  (S)-2,3,4,5-tetrahydrodipicolinate + NADP(+) + H2O = (2S,4S)-4-hydroxy-2,3,4,5-tetrahydrodipicolinate + NADPH + H(+) [RHEA:35331]
  Location: Cytoplasm
  Evidence for the pathway: by sequence model

Sub-pathway: LL-2,6-diaminopimelate from (S)-tetrahydrodipicolinate (aminotransferase route)
Step 1 of 1: LL-diaminopimelate aminotransferase, gene dapL (Cyan7425_4424), UniProt B8HJY4, EC 2.6.1.83
  (2S,6S)-2,6-diaminopimelate + 2-oxoglutarate = (S)-2,3,4,5-tetrahydrodipicolinate + L-glutamate + H2O + H(+) [RHEA:23988]
  Cofactors: pyridoxal 5'-phosphate
  Function: Involved in the synthesis of meso-diaminopimelate (m-DAP or DL-DAP), required for both lysine and peptidoglycan biosynthesis. Catalyzes the direct conversion of tetrahydrodipicolinate to LL-diaminopimelate.
  Evidence for the pathway: by sequence model

Sub-pathway: DL-2,6-diaminopimelate from LL-2,6-diaminopimelate
Step 1 of 1: Diaminopimelate epimerase, gene dapF (Cyan7425_0549), UniProt B8HU20, EC 5.1.1.7
  (2S,6S)-2,6-diaminopimelate = meso-2,6-diaminopimelate [RHEA:15393]
  Location: Cytoplasm
  Evidence for the pathway: by sequence model

Pathway: L-lysine biosynthesis via DAP pathway (amino-acid biosynthesis) in Cyanothece sp. (strain PCC 7425 / ATCC 29141).
